Pathway figure: LncRNA DUXAP10 Could Function as a Promising Oncogene in Human Cancer
Paper: The LncRNA DUXAP10 Could Function as a Promising Oncogene in Human Cancer. Junjie Zhao, et al. Front Cell Dev Biol. 2022;10:832388. PMC8850700, F2
Automatic matches of the figure's words to Homo sapiens gene names (unchecked): DUXAP10, GPR39, CTNNB1, MTOR

Caption: In hepatocellular carcinoma, DUXAP10 plays an oncogenic role in regulating the processes of cell proliferation, apoptosis, and migration by combining with microRNA-1914 and further activating the GPR39-dependent PI3K/AKT/mTOR pathway or Wnt/β-catenin pathway.
